Receptor: Slc27a2
Organism: Mus musculus
Protein name: Long-chain fatty acid transport protein 2

Ligands in cell-cell communication lists:
Elaidic acid: listed by MEBOCOST; metabolite transporter
Myristic acid: listed by MEBOCOST; metabolite transporter
Palmitoleic acid: listed by MEBOCOST; metabolite transporter
Tetracosanoic acid: listed by MEBOCOST; metabolite transporter